An enzyme

Reaction:
Hydrolysis of (1->4)-linkages in (1->4)-beta-D-glucans, to remove successive glucose units

Reactions in KEGG:
Cellobiose + H2O <=> 2 D-Glucose (R00306)
Cellodextrin + (n-2) H2O <=> (n-2) D-Glucose + Cellobiose (R02887)
Cellotriose + H2O <=> Cellobiose + D-Glucose (R01444)
Cellotetraose + H2O <=> Cellotriose + D-Glucose (R03801)
Cellopentaose + H2O <=> Cellotetraose + D-Glucose (R03802)
Celloheptaose + H2O <=> Cellohexaose + D-Glucose (R05141)
Cellohexaose + H2O <=> Cellopentaose + D-Glucose (R05142)
Cellobiose + H2O <=> 2 D-Glucose (R06104)
Cellotriose + H2O <=> Cellobiose + D-Glucose (R06105)
Cellotetraose + H2O <=> Cellotriose + D-Glucose (R06106)
Cellopentaose + H2O <=> Cellotetraose + D-Glucose (R06107)
Celloheptaose + H2O <=> Cellohexaose + D-Glucose (R06108)
Cellohexaose + H2O <=> Cellopentaose + D-Glucose (R06109)

Pathways:
Starch and sucrose metabolism (map00500)
Metabolic pathways (map01100)

Name of this enzyme: glucan 1,4-beta-glucosidase
EC 3.2.1.74
Class: Hydrolases > Glycosylases > Glycosidases, i.e. enzymes that hydrolyse O- and S-glycosyl compounds
Systematic name: 4-beta-D-glucan glucohydrolase
Also called: exo-1,4-beta-glucosidase; exocellulase; exo-beta-1,4-glucosidase; exo-beta-1,4-glucanase; beta-1,4-beta-glucanase; beta-glucosidase; exo-1,4-beta-glucanase; 1,4-beta-D-glucan glucohydrolase

Comment:
Acts on 1,4-beta-D-glucans and related oligosaccharides. Cellobiose is hydrolysed, but very slowly.

History:
EC 3.2.1.74 created 1972

References:
Barras DR et al. Enzyme-substrate relations among beta-glucan hydrolases. Adv Chem Ser 95:105-138 (1969)
